A human gene variant entry

[Variations]
  mutations; OmimVar: 604261

[Networks]
  Autophagy (nt06532)

[Diseases]
  Autosomal recessive spinocerebellar ataxias (H01891)

Name of this variant: ATG5 mutation
KEGG variant 9474v1, Homo sapiens
Type: Loss of function
Gene: ATG5  autophagy protein 5 isoform a

[References]
  Zatyka M et al. Autophagy in Rare (NonLysosomal) Neurodegenerative Diseases. J Mol Biol 432:2735-2753 (2020) doi:10.1016/j.jmb.2020.02.012
  Kim M et al. Mutation in ATG5 reduces autophagy and leads to ataxia with developmental delay. Elife 5:e12245 (2016) doi:10.7554/eLife.12245
